Pathway figure: Recent knowledge on squamous cell carcinoma of the oral cavity: Contributing factors, underlying molecular pathways, and current attitudes in the therapeutic approaches
Paper: Recent knowledge on squamous cell carcinoma of the oral cavity: Contributing factors, underlying molecular pathways, and current attitudes in the therapeutic approaches. Reza Mahmoudi Anzabi, et al. Int J Mol Cell Med. 2025;14(3). PMC12664692, F2
Text mining of the figure suggests these Homo sapiens genes: EGFR, IL2, GRB2, PDK1, TSC2, TSC1

Caption: PI3K/Akt, RAS/MAPK, JAK/STAT signaling pathways in OSCC which targeted therapy for this signaling pathway is important for the drug development
